Perspectives, past, present and future: the proline cycle/proline-collagen regulatory axis
Perspectives, past, present and future: the proline cycle/proline-collagen regulatory axis. James M. Phang. Amino Acids. 2021;53(12):1967-1975. PMC8651602, F2

Current regulatory model for “Proline Metabolism and Cancer Reprogramming.” The “Proline-P5C Cycle” is shown in red with proline dehydrogenase transferring electrons from proline to the ETC in mitochondria which can generate ATP or ROS. Shown in green is the interlock between PYCR3 and glucose-6-P Dehydrogenase coupled by NADP+/NADPH in the cytosol. This linkage allows P5C to increase the production of PRPP and the generation or maintenance of pyridine and purine nucleotides. Shown in orange, the coupling of PYCR1/2 to the glycolytic pathway and the production of collagen shown in blue. The regeneration of NAD+ increases the flux through the glycolytic pathway, obviating the diversion of pyruvate to lactate. Instead, pyruvate is converted to acetyl CoA into the TCA Cycle. The increased synthesis of collagen from biosynthesized proline consumes acorbate and α-ketoglutarate, two substrates necessary for TET2 activity. The degradation of collagen generates prolyl and hydroxyprolyl peptides which are inhibitors of PHDs, aka EglNs, activity which will increase the levels of HIFs. Other regulatory links between PYCR1 and extracellular matrix exist. Their identity and mechanisms have been reviewed (D’Aniello et al. ). For intracellular localization of the respective enzymes (Phang )

Possible Homo sapiens genes, matched automatically to the figure's text: CIT, PYCR1, PYCR2, PRODH, PYCR3, TET2, G6PD, HIF1A
